# F58F9.7, Protein F58F9.7 (Caenorhabditis elegans)

Lipid-related gene in the LIPID MAPS Proteome Database (LMP007982). Gene ID 177386. UniProt Q20992.

Synonyms: CELE_F58F9.7
Similarity: Belongs to the acyl-CoA oxidase family.
GO function: acyl-CoA dehydrogenase activity (IEA); acyl-CoA oxidase activity (IEA); flavin adenine dinucleotide binding (IEA)
GO process: fatty acid beta-oxidation (IEA)
GO component: peroxisome (IEA)
Domains: Acyl-CoA dehydrogenase/oxidase C-terminal; Acyl-CoA dehydrogenase/oxidase, N-terminal; Acyl-CoA dehydrogenase/oxidase, N-terminal and middle domain; Acyl-CoA oxidase; Acyl-CoA oxidase, C-terminal; Acyl-CoA oxidase/dehydrogenase, central domain